Salmonella central carbon metabolism
Salmonella enterica: a surprisingly well-adapted intracellular lifestyle. Thomas Dandekar, et al. Front Microbiol. 2012;3:164. PMC3342586, F4

Salmonella central carbon metabolism. Shown are genes and enzymes of the central carbon metabolism covering glycolysis, PPP, KDPG/Entner–Doudoroff pathway, oxidative carboxylation, TCA cycle, and anaplerotic reactions. Boxes represent metabolites, arrows indicate enzyme reactions. Metabolites and enzymes are colored according to the color of their pathway name. Arrows are directed according flux direction under glucose metabolism but may vary under different conditions. Detailed information on importance of the illustrated pathways in intracellular infection is outlined in the text including behavior of an array of different enzyme mutations. 1,3pg, 1,3-bisphospho-D-glycerate; 2pg, 2-phospho-D-glycerate; 3pg, 3-phospho-D-glycerate; 6pg, 6-phospho-D-gluconate; αkg, α-ketoglutarate; ac-coa, acetyl-CoA; cit, citrate; dhap, dihydroxyacetone phosphate; e4p, D-erythrose-4-phosphate; f1,6bp, fructose-1,6-bisphosphate; f6p, D-fructose-6-phosphate; fum, fumarate; gap, D-glyceraldehyde-3-phosphate; glyox, glyoxylate; icit, isocitrate; kdpg, 2-dehydro-3-deoxy-D-gluconate-6-phosphate; mal, (S)-malate; mg, methylglyoxal; oaa, oxaloacetate; pep, phosphoenolpyruvate; pyr, pyruvate; r5p, D-ribose-5-phosphate; ru5p, D-ribulose-5-phosphate; s7p, D-sedoheptulose-7-phosphate; suc, succinate; suc-coa, succinyl-CoA; x5p, D-xylulose-5-phosphate.

Automatic matches of the figure's words to Homo sapiens gene names (unchecked): PAEP, ENO3, UBR5, ENO4, ENO2, EDA, RPIA, PRKG1, ENO1, CIT, PTS, VCAN, CXCL1, THADA, MAP4K3, MAL, FBXO3, RASA1
